1,2-diacyl-sn-glycero-3-phospho-N,N-dimethylethanolamine (cpd40175) in ModelSEED biochemistry

formula C9H16NO8PR2, charge 0; SMILES *C(=O)OC[C@H](COP(=O)([O-])OCC[NH+](C)C)OC(*)=O

ChEBI 64572

Formed in:
- S-Adenosyl-L-methionine + 1,2-diacyl-sn-glycero-3-phospho-N-methylethanolamine <=> S-Adenosyl-homocysteine + H+ + 1,2-diacyl-sn-glycero-3-phospho-N,N-dimethylethanolamine (rxn50094)
- CDP-N-dimethylethanolamine + a 1,2-diacyl-sn-glycerol <=> CMP + H+ + 1,2-diacyl-sn-glycero-3-phospho-N,N-dimethylethanolamine (rxn50239)
Consumed in:
- S-Adenosyl-L-methionine + 1,2-diacyl-sn-glycero-3-phospho-N,N-dimethylethanolamine <=> S-Adenosyl-homocysteine + H+ + a 1,2-diacyl-sn-glycero-3-phosphocholine (rxn50095)